VHL: pathway-derived functional interactions
Reactome functional interaction network. Organism: Homo sapiens.

- VHL acts on and is acted on by [catalysis, same complex, shared input] CCDC22, COMMD1, CUL2, ELOB, ELOC, RBX1.
- VHL inhibits (-) and is acted on by [activation, inhibition] ARNT.
- VHL is acted on by [activation, catalysis, expression control, inhibition, same complex, shared input] HIF1A.
- VHL is acted on by [catalysis, inhibition, same complex, shared input] EPAS1, HIF3A.
- VHL is acted on by [catalysis] ADRM1, COPS2, COPS3, COPS4, COPS5, COPS6, COPS7A, COPS7B, COPS8, GPS1, PIAS4, PSMA1, PSMA2, PSMA3, PSMA4, PSMA5, PSMA6, PSMA7, PSMB1, PSMB2, PSMB3, PSMB4, PSMB5, PSMB6, PSMB7, PSMC1, PSMC2, PSMC3, PSMC4, PSMC5, PSMC6, PSMD1, PSMD11, PSMD12, PSMD13, PSMD14, PSMD2, PSMD3, PSMD6, PSMD7, PSMD8, SEM1.
- VHL is acted on by [expression control] PAX1, TFAP2A.
- VHL is functionally linked, without direction, to [catalysis, inhibition, same complex, shared input] RPS27A, UBA52, UBB, UBC, UBE2D1.
- VHL is functionally linked, without direction, to [catalysis, inhibition, shared input] UBE2D2, UBE2D3.
- VHL is functionally linked, without direction, to [same complex, same reaction, shared input] UBXN7.
- VHL is functionally linked, without direction, to [same complex, shared input] CAND1, NEDD8, RHOBTB3, UBE2M.
- VHL is functionally linked, without direction, to [same complex] EGLN1, EGLN3, LIMD1.
- VHL is functionally linked, without direction, to [shared input] SUMO1, UBE2I.
- VHL is inhibited by (-) [inhibition] MUL1.